Mitochondrial calcium uptake by the uniplex complex composed of SMDT1/EMRE, MICU1, MICU2 and MCU (Human).
Organism: Homo sapiens
Type: Gene Ontology causal activity model
Gene products: MCU, MICU1, MICU2, SMDT1

Activities:
1. protein-macromolecule adaptor activity, enabled by SMDT1 [direct assay: PMID 32494073]
   input: MICU1 [PMID 32494073]; MCU [PMID 32494073]
   occurs in: mitochondrial inner membrane [PMID 24231807, PMID 27099988]
   part of: calcium import into the mitochondrion [PMID 22925203, PMID 27099988, PMID 27642048]
   directly positively regulates (+) step 2 (MICU1 calcium ion sensor activity) [direct assay: PMID 32494073]
2. calcium ion sensor activity, enabled by MICU1 [direct assay: PMID 32494073]
   input: calcium(2+) (located in mitochondrial intermembrane space) [PMID 32494073]
   occurs in: mitochondrial inner membrane [PMID 32494073]
   part of: cellular response to calcium ion (part of calcium import into the mitochondrion) [PMID 32494073]
   directly positively regulates (+) step 4 (MCU calcium channel activity) [direct assay: PMID 32494073]; step 3 (MICU2 calcium ion sensor activity) [direct assay: PMID 32494073]
3. calcium ion sensor activity, enabled by MICU2 [direct assay: PMID 32494073]
   occurs in: mitochondrial inner membrane [PMID 32494073]
   part of: cellular response to calcium ion (part of calcium import into the mitochondrion) [PMID 32494073]
   directly positively regulates (+) step 4 (MCU calcium channel activity) [direct assay: PMID 32494073]
4. calcium channel activity, enabled by MCU [direct assay, mutant phenotype: PMID 21685888, PMID 23755363, PMID 24560927]
   calcium(2+) (located in mitochondrial intermembrane space) => calcium(2+) (located in mitochondrial matrix) [PMID 21685888, PMID 23755363, PMID 24560927]
   occurs in: mitochondrial inner membrane [PMID 21685886, PMID 21685888, PMID 23755363]
   part of: calcium import into the mitochondrion [PMID 22925203, PMID 23755363]